Text mining of the figure suggests these Homo sapiens genes: PCK1, PCK2, DCP2

Caption: Proposed schematic representation of soluble sugars (A) and malic acid (B) metabolic pathway in fruit cell. SUT, sucrose transporters; CWINT, cell wall invertase; HT - hexose transporters; HK, hexokinase; FK, fructokinase; SPS, sucrose phosphate synthase; SS, sucrose synthase; SPP, sucrose-phosphate phosphatase; SWEET, sugars will eventually be exported transporter; PK, phosphokinase; PPDK, pyruvate phosphate dikinase; PEPC, phosphoenolpyruvate carboxylase; NADP-ME, NADP-dependent malic enzyme; NAD-MDH, NAD-malate dehydrogenase; ALMT, aluminium activated malate transporter; tDt, terminal deoxynucleotidyl transferase.
Paper: Sugar and acid profile of loquat (Eriobotrya japonica Lindl.), enzymes assay and expression profiling of their metabolism-related genes as influenced by exogenously applied boron. Muhammad Moaaz Ali, et al. Front Plant Sci. 2022;13:1039360. PMC9632665, F10
Pathway figure: Sugar and acid profile of loquat (Eriobotrya japonica Lindl.), enzymes assay and expression profiling of their metabolism-related genes as influenced by exogenously applied boron
